# Bsn (bassoon)

Organism: Mus musculus
Source: PhosphoSitePlus regulatory sites

Modified sites with a known effect (1):
- S2860 phosphorylation: KTLQRSLsDPKPLSP | function: molecular association, regulation | process: neural plasticity | protein binding: 14-3-3 eta (induced) | PMID 23516560

Protein type: Cytoskeletal
UniProt: O88737
